Compound: N-Hydroxycadaverine
KEGG compound C23092

## Properties
Formula: C5H14N2O
Exact mass: 118.1106
Mol weight: 118.18

## Pathways
Biosynthesis of various siderophores (map00975)
Metabolic pathways (map01100)
Biosynthesis of secondary metabolites (map01110)

## Modules
Deferoxamine biosynthesis, lysine => deferoxamine E/B (M01053)

## Cross-references
PubChem: 520621134
